FBXL18 (F-box and leucine-rich repeat protein 18)
Signalling relations curated in SPIKE. Organism: Homo sapiens.

- Interacts with: PLSCR1 (IP) [PMID 16189514, 16713569]; CALCOCO2 (Y2H) [PMID 16189514, 17145710]; KRTAP4-12 (IP) [PMID 16189514, 16713569]